MOODA-CoA:acetyl-CoA C-acyltransferase
KEGG reaction R13483

Equation
9-Carboxy-6-methyl-3,7-dioxononanoyl-CoA + CoA <=> 7-Carboxy-4-methyl-5-oxoheptanoyl-CoA + Acetyl-CoA

Compounds
CoA (C00010, C21H36N7O16P3S)
Acetyl-CoA (C00024, C23H38N7O17P3S)
9-Carboxy-6-methyl-3,7-dioxononanoyl-CoA (C23021, C32H50N7O21P3S)
7-Carboxy-4-methyl-5-oxoheptanoyl-CoA (C23022)

Pathways
Steroid degradation (map00984)
Microbial metabolism in diverse environments (map01120)

Enzymes
acetyl-CoA C-acyltransferase (EC 2.3.1.16)

Orthologs
acetyl-CoA acyltransferase (fadA, fadI, K00632): E. coli fadI, fadA

References
Horinouchi M and Hayashi T. Identification of the Coenzyme A (CoA) Ester Intermediates and Genes Involved in  the Cleavage and Degradation of the Steroidal C-Ring by Comamonas testosteroni  TA441. Appl Environ Microbiol 87:e0110221 (2021) PMID:34232729
